Fenretinide
Danio rerio, Comparative Toxicogenomics Database, MeSH D017313

Fenretinide results in increased expression of mRNA:
- cp, fgg, hoxb5a, hoxb5b, hoxb6b, hoxb8a, hoxc1a, lrata, rbp2b (PMID 31368501)

Fenretinide results in decreased expression of mRNA:
- and1, and2, col1a1a (PMID 31368501)

Interactions in context:
- [triphenyl phosphate co-treated with Fenretinide] results in increased expression of ACTC1B mRNA (PMID 31368501)
- [triphenyl phosphate co-treated with Fenretinide] results in increased expression of ALDOCB mRNA (PMID 31368501)
- [triphenyl phosphate co-treated with Fenretinide] results in increased expression of ALYREF mRNA (PMID 31368501)
- [triphenyl phosphate co-treated with Fenretinide] results in decreased expression of AND1 mRNA (PMID 31368501)
- [triphenyl phosphate co-treated with Fenretinide] results in decreased expression of AND2 mRNA (PMID 31368501)
- [triphenyl phosphate co-treated with Fenretinide] results in decreased expression of ANKRD1B mRNA (PMID 31368501)
- [triphenyl phosphate co-treated with Fenretinide] results in decreased expression of APOBB.1 mRNA (PMID 31368501)
- [triphenyl phosphate co-treated with Fenretinide] results in increased expression of ATP2A1 mRNA (PMID 31368501)
- [triphenyl phosphate co-treated with Fenretinide] results in increased expression of ATP5F1D mRNA (PMID 31368501)
- [triphenyl phosphate co-treated with Fenretinide] results in increased expression of ATP5MC3B mRNA (PMID 31368501)
- [triphenyl phosphate co-treated with Fenretinide] results in increased expression of ATP5PF mRNA (PMID 31368501)
- [triphenyl phosphate co-treated with Fenretinide] results in increased expression of CIRBPB mRNA (PMID 31368501)
- [triphenyl phosphate co-treated with Fenretinide] results in increased expression of CKMA mRNA (PMID 31368501)
- [triphenyl phosphate co-treated with Fenretinide] results in increased expression of CLU mRNA (PMID 31368501)
- [triphenyl phosphate co-treated with Fenretinide] results in decreased expression of COL1A1A mRNA (PMID 31368501)
- [triphenyl phosphate co-treated with Fenretinide] results in increased expression of COX1 mRNA (PMID 31368501)
- [triphenyl phosphate co-treated with Fenretinide] results in increased expression of COX6A1 mRNA (PMID 31368501)
- [triphenyl phosphate co-treated with Fenretinide] results in increased expression of CP mRNA (PMID 31368501)
- [triphenyl phosphate co-treated with Fenretinide] results in increased expression of CRYBA2B mRNA (PMID 31368501)
- [triphenyl phosphate co-treated with Fenretinide] results in increased expression of CRYGM2D13 mRNA (PMID 31368501)
- [triphenyl phosphate co-treated with Fenretinide] results in increased expression of CRYGM2D18 mRNA (PMID 31368501)
- [triphenyl phosphate co-treated with Fenretinide] results in increased expression of CRYGM2D2 mRNA (PMID 31368501)
- [triphenyl phosphate co-treated with Fenretinide] results in increased expression of CRYGM2D6 mRNA (PMID 31368501)
- [triphenyl phosphate co-treated with Fenretinide] results in increased expression of CYP26B1 mRNA (PMID 31368501)
- [triphenyl phosphate co-treated with Fenretinide] results in increased expression of CYT1 mRNA (PMID 31368501)
- [triphenyl phosphate co-treated with Fenretinide] results in increased expression of CYT1L mRNA (PMID 31368501)
- [triphenyl phosphate co-treated with Fenretinide] results in decreased expression of DCN mRNA (PMID 31368501)
- [triphenyl phosphate co-treated with Fenretinide] results in increased expression of DDX39AA mRNA (PMID 31368501)
- [triphenyl phosphate co-treated with Fenretinide] results in increased expression of DDX39AB mRNA (PMID 31368501)
- [triphenyl phosphate co-treated with Fenretinide] results in increased expression of DHRS3B mRNA (PMID 31368501)
- [triphenyl phosphate co-treated with Fenretinide] results in decreased expression of EGFL6 mRNA (PMID 31368501)
- [triphenyl phosphate co-treated with Fenretinide] results in increased expression of EIF2S3 mRNA (PMID 31368501)
- [triphenyl phosphate co-treated with Fenretinide] results in increased expression of EIF4A1A mRNA (PMID 31368501)
- [triphenyl phosphate co-treated with Fenretinide] results in increased expression of EIF4EBP2 mRNA (PMID 31368501)
- [triphenyl phosphate co-treated with Fenretinide] results in decreased expression of FABP2 mRNA (PMID 31368501)
- [triphenyl phosphate co-treated with Fenretinide] results in increased expression of FGG mRNA (PMID 31368501)
- [triphenyl phosphate co-treated with Fenretinide] results in increased expression of FKBP1AA mRNA (PMID 31368501)
- [triphenyl phosphate co-treated with Fenretinide] results in increased expression of FN1B mRNA (PMID 31368501)
- [triphenyl phosphate co-treated with Fenretinide] results in increased expression of GAPDHS mRNA (PMID 31368501)
- [triphenyl phosphate co-treated with Fenretinide] results in decreased expression of GATM mRNA (PMID 31368501)
- [triphenyl phosphate co-treated with Fenretinide] results in increased expression of GLULB mRNA (PMID 31368501)
- [triphenyl phosphate co-treated with Fenretinide] results in increased expression of GNG5 mRNA (PMID 31368501)
- [triphenyl phosphate co-treated with Fenretinide] results in decreased expression of GPBP1L1 mRNA (PMID 31368501)
- [triphenyl phosphate co-treated with Fenretinide] results in increased expression of GPX1A mRNA (PMID 31368501)
- [triphenyl phosphate co-treated with Fenretinide] results in increased expression of GPX4B mRNA (PMID 31368501)
- [triphenyl phosphate co-treated with Fenretinide] results in increased expression of HBAE1.3 mRNA (PMID 31368501)
- [triphenyl phosphate co-treated with Fenretinide] results in decreased expression of HE1.2 mRNA (PMID 31368501)
- [triphenyl phosphate co-treated with Fenretinide] results in increased expression of HHATLA mRNA (PMID 31368501)
- [triphenyl phosphate co-treated with Fenretinide] results in decreased expression of HIST1H2A11 mRNA (PMID 31368501)
- [triphenyl phosphate co-treated with Fenretinide] results in decreased expression of HIST1H4L mRNA (PMID 31368501)
- [triphenyl phosphate co-treated with Fenretinide] results in increased expression of HNRNPA1B mRNA (PMID 31368501)
- [triphenyl phosphate co-treated with Fenretinide] results in increased expression of HOXB5A mRNA (PMID 31368501)
- [triphenyl phosphate co-treated with Fenretinide] results in increased expression of HOXB6B mRNA (PMID 31368501)
- [triphenyl phosphate co-treated with Fenretinide] results in increased expression of HOXB8A mRNA (PMID 31368501)
- [triphenyl phosphate co-treated with Fenretinide] results in increased expression of ID3 mRNA (PMID 31368501)
- [triphenyl phosphate co-treated with Fenretinide] results in increased expression of ISLR2 mRNA (PMID 31368501)
- [triphenyl phosphate co-treated with Fenretinide] results in decreased expression of KRT5 mRNA (PMID 31368501)
- [triphenyl phosphate co-treated with Fenretinide] results in increased expression of KRT91 mRNA (PMID 31368501)
- [triphenyl phosphate co-treated with Fenretinide] results in increased expression of LRATA mRNA (PMID 31368501)
- [triphenyl phosphate co-treated with Fenretinide] results in increased expression of LYZ mRNA (PMID 31368501)
- [triphenyl phosphate co-treated with Fenretinide] results in increased expression of MAP4K4 mRNA (PMID 31368501)
- [triphenyl phosphate co-treated with Fenretinide] results in increased expression of MAU2 mRNA (PMID 31368501)
- [triphenyl phosphate co-treated with Fenretinide] results in increased expression of MYL1 mRNA (PMID 31368501)
- [triphenyl phosphate co-treated with Fenretinide] results in increased expression of NDUFS6 mRNA (PMID 31368501)
- [triphenyl phosphate co-treated with Fenretinide] results in increased expression of PABPN1 mRNA (PMID 31368501)
- [triphenyl phosphate co-treated with Fenretinide] results in increased expression of PPP4R3B mRNA (PMID 31368501)
- [triphenyl phosphate co-treated with Fenretinide] results in increased expression of PRMT1 mRNA (PMID 31368501)
- [triphenyl phosphate co-treated with Fenretinide] results in increased expression of PSMB7 mRNA (PMID 31368501)
- [triphenyl phosphate co-treated with Fenretinide] results in decreased expression of PTS mRNA (PMID 31368501)
- [triphenyl phosphate co-treated with Fenretinide] results in increased expression of RACK1 mRNA (PMID 31368501)
- [triphenyl phosphate co-treated with Fenretinide] results in increased expression of RBP2B mRNA (PMID 31368501)
- [triphenyl phosphate co-treated with Fenretinide] results in increased expression of RBP4 mRNA (PMID 31368501)
- [triphenyl phosphate co-treated with Fenretinide] results in decreased expression of RCN3 mRNA (PMID 31368501)
- [triphenyl phosphate co-treated with Fenretinide] results in increased expression of RPL10 mRNA (PMID 31368501)
- [triphenyl phosphate co-treated with Fenretinide] results in increased expression of RPL10A mRNA (PMID 31368501)
- [triphenyl phosphate co-treated with Fenretinide] results in increased expression of RPL11 mRNA (PMID 31368501)
- [triphenyl phosphate co-treated with Fenretinide] results in increased expression of RPL13A mRNA (PMID 31368501)
- [triphenyl phosphate co-treated with Fenretinide] results in increased expression of RPL22 mRNA (PMID 31368501)
- [triphenyl phosphate co-treated with Fenretinide] results in increased expression of RPL26 mRNA (PMID 31368501)
- [triphenyl phosphate co-treated with Fenretinide] results in increased expression of RPL27 mRNA (PMID 31368501)
- [triphenyl phosphate co-treated with Fenretinide] results in increased expression of RPL28 mRNA (PMID 31368501)
- [triphenyl phosphate co-treated with Fenretinide] results in increased expression of RPL31 mRNA (PMID 31368501)
- [triphenyl phosphate co-treated with Fenretinide] results in increased expression of RPL34 mRNA (PMID 31368501)
- [triphenyl phosphate co-treated with Fenretinide] results in increased expression of RPL35 mRNA (PMID 31368501)
- [triphenyl phosphate co-treated with Fenretinide] results in increased expression of RPL39 mRNA (PMID 31368501)
- [triphenyl phosphate co-treated with Fenretinide] results in increased expression of RPL4 mRNA (PMID 31368501)
- [triphenyl phosphate co-treated with Fenretinide] results in increased expression of RPL5B mRNA (PMID 31368501)
- [triphenyl phosphate co-treated with Fenretinide] results in increased expression of RPL7A mRNA (PMID 31368501)
- [triphenyl phosphate co-treated with Fenretinide] results in increased expression of RPL8 mRNA (PMID 31368501)
- [triphenyl phosphate co-treated with Fenretinide] results in increased expression of RPLP0 mRNA (PMID 31368501)
- [triphenyl phosphate co-treated with Fenretinide] results in increased expression of RPS11 mRNA (PMID 31368501)
- [triphenyl phosphate co-treated with Fenretinide] results in increased expression of RPS12 mRNA (PMID 31368501)
- [triphenyl phosphate co-treated with Fenretinide] results in increased expression of RPS15 mRNA (PMID 31368501)
- [triphenyl phosphate co-treated with Fenretinide] results in increased expression of RPS16 mRNA (PMID 31368501)
- [triphenyl phosphate co-treated with Fenretinide] results in increased expression of RPS19 mRNA (PMID 31368501)
- [triphenyl phosphate co-treated with Fenretinide] results in increased expression of RPS2 mRNA (PMID 31368501)
- [triphenyl phosphate co-treated with Fenretinide] results in increased expression of RPS20 mRNA (PMID 31368501)
- [triphenyl phosphate co-treated with Fenretinide] results in increased expression of RPS21 mRNA (PMID 31368501)
- [triphenyl phosphate co-treated with Fenretinide] results in increased expression of RPS23 mRNA (PMID 31368501)
- [triphenyl phosphate co-treated with Fenretinide] results in increased expression of RPS26 mRNA (PMID 31368501)
- [triphenyl phosphate co-treated with Fenretinide] results in increased expression of RPS26L mRNA (PMID 31368501)
- [triphenyl phosphate co-treated with Fenretinide] results in increased expression of RPS3A mRNA (PMID 31368501)
- [triphenyl phosphate co-treated with Fenretinide] results in increased expression of RPS4X mRNA (PMID 31368501)
- [triphenyl phosphate co-treated with Fenretinide] results in increased expression of RPS8A mRNA (PMID 31368501)
- [triphenyl phosphate co-treated with Fenretinide] results in increased expression of SLC1A3A mRNA (PMID 31368501)
- [triphenyl phosphate co-treated with Fenretinide] results in increased expression of SNCB mRNA (PMID 31368501)
- [triphenyl phosphate co-treated with Fenretinide] results in increased expression of SNORA6 mRNA (PMID 31368501)
- [triphenyl phosphate co-treated with Fenretinide] results in increased expression of SRSF3B mRNA (PMID 31368501)
- [triphenyl phosphate co-treated with Fenretinide] results in increased expression of SRSF6A mRNA (PMID 31368501)
- [triphenyl phosphate co-treated with Fenretinide] results in increased expression of ST5 mRNA (PMID 31368501)
- [triphenyl phosphate co-treated with Fenretinide] results in increased expression of TPMA mRNA (PMID 31368501)
- [triphenyl phosphate co-treated with Fenretinide] results in increased expression of TUBA1A mRNA (PMID 31368501)
- [triphenyl phosphate co-treated with Fenretinide] results in increased expression of TUBA1B mRNA (PMID 31368501)
- [triphenyl phosphate co-treated with Fenretinide] results in increased expression of TUBA8L2 mRNA (PMID 31368501)
- [triphenyl phosphate co-treated with Fenretinide] results in increased expression of TUBA8L4 mRNA (PMID 31368501)
- [triphenyl phosphate co-treated with Fenretinide] results in increased expression of UBC mRNA (PMID 31368501)
- [triphenyl phosphate co-treated with Fenretinide] results in decreased expression of UCMAB mRNA (PMID 31368501)
- [triphenyl phosphate co-treated with Fenretinide] results in decreased expression of VCANB mRNA (PMID 31368501)
- [triphenyl phosphate co-treated with Fenretinide] results in increased expression of VIM mRNA (PMID 31368501)
- [triphenyl phosphate co-treated with Fenretinide] results in increased expression of VIRMA mRNA (PMID 31368501)
- [triphenyl phosphate co-treated with Fenretinide] results in increased expression of XBP1 mRNA (PMID 31368501)

Effects on cell and tissue processes:
- Fenretinide results in increased negative regulation of multicellular organism growth, in Embryo, Nonmammalian (PMID 31368501)
- Fenretinide inhibits the reaction [triphenyl phosphate results in increased pericardium morphogenesis], in Embryo, Nonmammalian, Pericardium (PMID 29529285)
